Organism: Pseudomonas aeruginosa PAO1
General function: carbon utilization, cellular catabolic process, oxidation-reduction process
Specific function: catalytic activity, FMN binding, oxidoreductase activity

Reactions
Trinitrotoluene + 2 NADPH + 2 Hydrogen ion <=> 4-Hydroxylamino-2,6-dinitrotoluene + 2 NADP + Water
Trinitrotoluene + 2 NADH + 2 Hydrogen ion <=> 4-Hydroxylamino-2,6-dinitrotoluene + 2 NAD + Water
Trinitrotoluene + 2 NADH + 2 Hydrogen ion <=> 2-Hydroxylamino-4,6-dinitrotoluene + 2 NAD + Water

Metabolites
Hydrogen ion; N-Ethylsuccinimide; NAD; NADH; NADP; NADPH; Water

Gene Ontology
Function: catalytic activity; FMN binding; oxidoreductase activity
Process: carbon utilization; cellular catabolic process; oxidation-reduction process

Protein: N-ethylmaleimide reductase, FMN-linked (EC:1.-.-.-) (nemA, PA2932)